TRAF3IP2: pathway-derived functional interactions
Reactome functional interaction network. Organism: Homo sapiens.

TRAF3IP2 is acted on by [expression control] EP300, STAT3.